Relations of Homo sapiens LIPC-AS1 in Comparative Toxicogenomics Database, through Pathway Commons

LIPC-AS1 is affected by benzo[e]pyrene [PMID 30157460]; methapyrilene [PMID 30157460].